Curated chemical-gene interactions, Comparative Toxicogenomics Database
Organism: Homo sapiens

The compound results in decreased activity of protein:
- CYP1A1, CYP2A6, CYP2E1 (PMID 18339364)

Compound: dipropyl sulfide (MeSH C087894)
